Comparative genome-wide transcriptional analysis of human left and right internal mammary arteries.
Comparative genome-wide transcriptional analysis of human left and right internal mammary arteries. Giovanni Ferrari, et al. Genomics. ;104(1):36-44. PMC4152843, F5

Inferred connectivity maps for differentially expressed genes in (A) the “inflammatory response” network and (B.) networks associated with “lipid metabolism” and “cellular movement” Red indicates that the genes are up-regulated in IMA relative to aorta and green indicates they were down-regulated. Uncolored genes or complexes were not found to be differentially expressed in our original analysis but were found through the pathway analysis.

Automatic matches of the figure's words to Homo sapiens gene names (unchecked): SELL, SELE, APOL3, RASGRP1, HSP90B1, DGKA, SPARC, BGN, IGLL1, KRT17, CD14, CD74, FUCA1, IL15, CXCL9, VCAM1, IL13RA2, BMX, HLA-DMB, CIITA, PTGS2, IL10RA, HLA-F, CXCL3, PRKD2, PYCARD, EHF, LPA, RGS4, UBA7
